Reaction: Tetramycolyl hexaarabinoside (tdm3 + tdm4 + tre) (Mtb) (MNXM13015) + 2 H2O (WATER) = alpha,alpha-trehalose (MNXM1364185) + Trehalose dimycolate (alpha mycolate + methoxymycolate) (MNXM3107) + Trehalose dimycolate (alpha mycolate + ketomycolate) (MNXM4123)
Not balanced or not checked.
Compounds:
- Tetramycolyl hexaarabinoside (tdm3 + tdm4 + tre) (Mtb) (MNXM13015; biggM:tmha6)
- H2O (WATER; mnx:WATER), H2O, charge 0, SMILES [H]O[H]
- alpha,alpha-trehalose (MNXM1364185; chebi:16551), C12H22O11, charge 0, SMILES OC[C@H]1O[C@H](O[C@H]2O[C@H](CO)[C@@H](O)[C@H](O)[C@H]2O)[C@H](O)[C@@H](O)[C@@H]1O
- Trehalose dimycolate (alpha mycolate + methoxymycolate) (MNXM3107; biggM:tdm4)
- Trehalose dimycolate (alpha mycolate + ketomycolate) (MNXM4123; biggM:tdm3)

The same reaction in each source database:
- BiGG: 2 H2O H2O + Tetramycolyl hexaarabinoside (tdm3 + tdm4 + tre) (Mtb) = Trehalose + Trehalose dimycolate (alpha mycolate + methoxymycolate) + Trehalose dimycolate (alpha mycolate + ketomycolate)
- ModelSEED: TRHL + trehalose dimycolate (alpha mycolate+methoxymycolate) + trehalose dimycolate (alpha mycolate+ketomycolate) = 2 H2O + tetramycolyl hexaarabinoside (tdm3+tdm4+tre) (Mtb)

Names: tetra-mycolyl-hexaarabinose-synthesis; TMHAS6; trehalose dimycolate synthesis

Source identifiers: BiGG TMHAS6, ModelSEED rxn10673
MetaNetX MNXR188920
